17-desoxyestradiol
Rattus norvegicus, Comparative Toxicogenomics Database, MeSH C035702

17-desoxyestradiol binds to protein:
- Afp (PMID 23013281)
- Ar (PMID 14565775)
